2-Octaprenyl-3-methyl-6-methoxy-1,4-benzoquinone (cpd03448) in ModelSEED biochemistry

formula C48H72O3, charge 0, mass 696.0; SMILES COC1=CC(=O)C(C)=C(C/C=C(\C)CC/C=C(\C)CC/C=C(\C)CC/C=C(\C)CC/C=C(\C)CC/C=C(\C)CC/C=C(\C)CCC=C(C)C)C1=O; InChIKey FLYBTLROCQBHMR-KFSSTAEESA-N

Synonyms: 2-methyl-5-methoxy-3-[(2E,6E,10E,14E,18E,22E,26E)-3,7,11,15,19,23,27,31-octamethyldotriaconta-2,6,10,14,18,22,26,30-octaen-1-yl]cyclohexa-2,5-diene-1,4-dione; 3-methyl-6-methoxy-2-all-trans-octaprenyl-1,4-benzoquinone; 3-methyl-6-methoxy-2-octaprenyl-1,4-benzoquinone

KEGG C05814; MetaCyc CPD-15153; ChEBI 28636; BiGG 2ommb, 2ommbl

Formed in:
- S-Adenosyl-L-methionine + 2-Octaprenyl-6-methoxy-1,4-benzoquinone <=> S-Adenosyl-homocysteine + H+ + 2-Octaprenyl-3-methyl-6-methoxy-1,4-benzoquinone (rxn03397, EC 2.1.1.201)
Consumed in:
- NADPH + O2 + H+ + 2-Octaprenyl-3-methyl-6-methoxy-1,4-benzoquinone => H2O + NADP + 2-Octaprenyl-3-methyl-5-hydroxy-6-methoxy-1,4-benzoquinone (rxn04139, EC 1.14.13.-)
- O2 + 2-Octaprenyl-3-methyl-6-methoxy-1,4-benzoquinone => 2-Octaprenyl-3-methyl-5-hydroxy-6-methoxy-1,4-benzoquinone (rxn12226)